Notch signaling pathways in CRC
Signaling pathways involved in colorectal cancer progression. Zahra Koveitypour, et al. Cell Biosci. 2019;9:97. PMC6889432, F2

Notch signaling pathways in CRC. Mind bomb-1 (Mib1), an E3 ubiquitin ligase, promotes the endocytosis of Notch ligands. The extracellular domain of Notch ligands (DLL1 or JAG1 shown) consists of an N-terminal MNNL domain, DSL domain, EC and vWF []. The Notch receptors are transmembrane proteins containing extracellular or NECD (EC, LNR, S1 and S2), transmembrane domain or TMD and intracellular domains or NICD (ANK, TAD and PEST) []. Activation of Notch pathway is initiated by binding of Notch ligands to Notch receptors which leads to their conformational changes. Then, S2 cleavage site is exposed for ADAM to remove the extracellular region. Subsequently, S3 cleavage occurs by γ-secretase which removes the transmembrane region and releases NICD. Then NICD translocates into the nucleus, and binds to the inactive CSL transcription factor which forms a complex []. Instead co-activators, such as MAML could bind to CSL, resulting in activating of this transcriptional complex []. Finally, expression of target genes, including Hes family, is induced []

Possible Homo sapiens genes, matched automatically to the figure's text: MIB1, HEY, DLL1, JAG1, VWF, ADAM10
